Complex: Set1A complex
Species: Homo sapiens
Database: CORUM
Description: Corresponding to protein CXXC1 (CFP1) , the authors refer to isoform 2 of Uniprot: Q9P0U4 (Q9P0U4-2).The authors did not specify the proteins HCFC1 and HCFC2. Both proteins are shown alternatively.
Functions: nucleus; chromatin organization; regulation of DNA-templated transcription; histone H3 methyltransferase activity
Cell line: HeLa nuclear extracts
Purification: mass spectrometry studies of complexes; pull down
Reference: PMID 23508102

Subunits (10):
- ASH2L (ASH2 like, histone lysine methyltransferase complex subunit): Set1/Ash2 histone methyltransferase complex subunit ASH2
- DPY30 (dpy-30 histone methyltransferase complex regulatory subunit): Protein dpy-30 homolog; 3 copies
- WDR82 (WD repeat domain 82): WD repeat-containing protein 82
- CXXC1 (CXXC finger protein 1): CXXC-type zinc finger protein 1
- HCFC1 (host cell factor C1): Host cell factor 1
- SETD1A (SET domain containing 1A, histone lysine methyltransferase): Histone-lysine N-methyltransferase SETD1A
- RBBP5 (RB binding protein 5, histone lysine methyltransferase complex subunit): Retinoblastoma-binding protein 5
- HCFC2 (host cell factor C2): Host cell factor 2
- OGT (O-linked N-acetylglucosamine (GlcNAc) transferase): UDP-N-acetylglucosamine--peptide N-acetylglucosaminyltransferase 110 kDa subunit
- WDR5 (WD repeat domain 5): WD repeat-containing protein 5
